MNXR159986: O-antigen group O:48 polymerase yielding a short O antigen length (15 repeat units)

Reaction: Periplasmic O antigen group O:48 polysaccharide with a short chain length (15 repeat units) (MNXM1092353) + 4 undecaprenyl diphosphate (MNXM1364680) = 5 Cytoplasmic O antigen group O:48 repeat unit on undecaprenyl diphosphate carrier (MNXM1094395)
Not balanced or not checked.
Compounds:
- Periplasmic O antigen group O:48 polysaccharide with a short chain length (15 repeat units) (MNXM1092353; biggM:OA48_ST)
- undecaprenyl diphosphate (MNXM1364680; chebi:53042), C55H92O7P2, charge 0, SMILES CC(C)=CCCC(C)=CCCC(C)=CCCC(C)=CCCC(C)=CCCC(C)=CCCC(C)=CCCC(C)=CCCC(C)=CCCC(C)=CCCC(C)=CCOP(=O)(O)OP(=O)(O)O
- Cytoplasmic O antigen group O:48 repeat unit on undecaprenyl diphosphate carrier (MNXM1094395; biggM:udcpdpgalnac_a1_3_fucnam_a2_3_neu5acOac)

The same reaction in each source database:
- BiGG OA48PST (O-antigen group O:48 polymerase yielding a short O antigen length (15 repeat units)): 4 Undecaprenyl diphosphate + Periplasmic O antigen group O:48 polysaccharide with a short chain length (15 repeat units) = 5 Cytoplasmic O antigen group O:48 repeat unit on undecaprenyl diphosphate carrier
